EC 1.14.15.10: (+)-camphor 6-endo-hydroxylase (BRENDA)
Reaction: (+)-Camphor + reduced putidaredoxin + O2 = (+)-6-endo-hydroxycamphor + oxidized putidaredoxin + H2O
Class: Oxidoreductases > Acting on paired donors, with incorporation or reduction of molecular oxygen > With reduced iron-sulfur protein as one donor, and incorporation of one atom of oxygen into the other donor
Synonyms: P450camr

Grogan, G.; Roberts, G.; Parsons, S.; Turner, N.; Flitsch, S. P450camr, a cytochrome P450 catalysing the stereospecific 6-endo-hydroxylation of (1R)-(+)-camphor (2002), Appl. Microbiol. Biotechnol., 59, 449-454.
Organisms: Rhodococcus sp., Rhodococcus sp. NCIMB 9784
Substrates and products: (+)-camphor + reduced putidaredoxin + O2 -> (+)-6-endo-hydroxycamphor + oxidized putidaredoxin + H2O (product: absolute stereospecificity for endo-hydroxylation) [Rhodococcus sp., Rhodococcus sp. NCIMB 9784]
Cofactors: cytochrome P450 [Rhodococcus sp.]
Expression: up-regulated (induced by growth on (1R)-(+)-camphor) [Rhodococcus sp.]
Localisation: soluble [Rhodococcus sp.]
Subunits: x * 44000, SDS-PAGE [Rhodococcus sp.]
Molecular weight: 44000 Da (x * 44000, SDS-PAGE) [Rhodococcus sp.]
pI: 4.8 (isoelectric focusing) [Rhodococcus sp.]
Cloning: expression in Escherichia coli [Rhodococcus sp.]
Names used: P450camr [Rhodococcus sp.]